One subsystem of Goffin2010_L_plantarum_Metabolism (BioModels MODEL1011090000), a genome-scale metabolic model of Lactiplantibacillus plantarum: 2 reactions and 2 genes.

reaction | equation | compartment | EC | gene rule | PMID
serine O acetyltransferase | Acetyl CoA + L Serine ⇌ O Acetyl L serine + Coenzyme A | cytosol | 2.3.1.30 | lp_0254 | -
cysteine synthase | O Acetyl L serine + Hydrogen sulfide → Acetate + L Cysteine + H | cytosol | 4.2.99.8 | lp_0256 | -

Genes: lp_0256, lp_0254

Subsystem: Cysteine Metabolism